pyrimidine nucleobases salvage II

Organism: Escherichia coli K-12 MG1655
Source: EcoCyc 27.1

Identifier: PWY-7194
Synonyms: cytosine salvage
Pathway class: Pyrimidine Nucleotides Salvage
Sub-pathways: pyrimidine nucleobases salvage I
Linked pathways: cytosine -> transport; uracil -> transport; UMP -> UTP and CTP de novo biosynthesis

Reactions in order:
1. H+ + H2O + cytosine => ammonium + uracil (EC 3.5.4.1; CYTDEAM-RXN)
   enzyme: cytosine deaminase, encoded by codA (b0337); cofactors: Fe2+; inhibited by Cu2+ (competitive), phosphonocytosine, o-phenanthroline, Zn2+ (competitive), hydrogen peroxide; Km cytosine 320 µM; kcat cytosine 185 /s; evidence: experimental, PMID 18880798, 8226944, 21545144, 21604715, 22411989. Note: Mn2+, Co2+, and Zn2+ can subsitute for Fe2+, but result in lower kcat values [PMID 8226944].
[pyrimidine nucleobases salvage I]
2. 5-phospho-α-D-ribose 1-diphosphate + uracil => diphosphate + UMP (EC 2.4.2.9; URACIL-PRIBOSYLTRANS-RXN)
   enzyme: uracil phosphoribosyltransferase, encoded by upp (b2498); cofactors: Mg2+; activated by GTP, ppGpp; inhibited by 5-fluorouracil (competitive), a uridine nucleotide; Km 5-phospho-α-D-ribose 1-diphosphate 73 µM, uracil 0.63 µM, uracil 7 µM, 5-phospho-α-D-ribose 1-diphosphate 300 µM; evidence: experimental, PMID 3513846, 8856065. Note: GTP lowered the Km and increased the Vmax for PRPP in a pH-dependent manner, but did not affect the Km for uracil [PMID 3513846]. However, [PMID 8856065] found that GTP lowered the Km for PRPP, but the Vmax was not affected.

Genes (2): codA, upp
